# DDAH2
Type: protein
Organism: Homo sapiens
Identifier: O95865
Protein name: Putative hydrolase DDAH2

Curated causal relations that act on it:
1. TBK1 (Serine/threonine-protein kinase TBK1) down-regulates the activity of DDAH2 by phosphorylation at Thr211 (DHPYASLtLPDDAAA), Ser253 (QEALQKLsDVTLVPV), Ser245 (GGGDLPNsQEALQKL), Thr203 (VRAMAVLtDHPYASL).
  Evidence (PMID 33850055): TANK-binding kinase 1 (TBK1), a kinase downstream of MAVS, inhibited DDAH2 by phosphorylating DDAH2 at multiple sites.  The T203D, T211D, S245D, and S253D mutations significantly reduced the inhibitory effect of DDAH2 on RLR signaling, suggesting that phosphorylation of these residues was critical for DDAH2 to inhibit activation o